Reaction: 3 UDP (MNXM1102128) + Pseudomonas aeruginosa LPS core precursor 4+KDO2-lipidA (MNXM12800) = Pseudomonas aeruginosa LPS core precursor 3+KDO2-lipidA (MNXM12799) + 3 UDP-alpha-D-glucose (MNXM1364019)
Not balanced or not checked.

The same reaction in each source database:
- ModelSEED: 3 UDP-glucose + 3 H+ + Pseudomonas aeruginosa LPS core precursor 3+KDO2-lipidA = 3 UDP + Pseudomonas aeruginosa LPS core precursor 4+KDO2-lipidA

Names: alpha 1,3-glucosyltransferase; PA_CORE4s

Source identifiers: ModelSEED rxn13867
MetaNetX MNXR144895
